Towards Systematic Discovery of Signaling Networks in Budding Yeast Filamentous Growth Stress Response Using Interventional Phosphorylation Data
Towards Systematic Discovery of Signaling Networks in Budding Yeast Filamentous Growth Stress Response Using Interventional Phosphorylation Data. Yan Zhang, et al. PLoS Comput Biol. 2013 Jun;9(6):e1003077. PMC3694812, Figure 4

The extended filamentous growth pathway map integrating the known knowledge () and the regulation inferred from significant differential phosphorylation in individual KDs. The inferred regulation might be direct or indirect. The ellipses are proteins; the rectangles are DNAs; and the triangles are metabolites. The linkage between shapes: sharp-end arrows indicate stimulation, T-end arrows indicate inhibition, and wavy lines indicate association. Solid lines indicate physical interactions, while dashed lines indicate changes in phosphorylation.

Automatic matches of the figure's words to Homo sapiens gene names (unchecked): CDC42, NRG1, NRG2, TPM1, TPK1
